One subsystem of iLJ478, a genome-scale metabolic model of Thermotoga maritima MSB8: 1 reaction and 1 gene.

1. Xylose isomerase, EC 5.3.1.5
   D-Glucose <=> D-Fructose  (cytosol)
   Genes: TM1667

Subsystem: Fructose Metabolism